COL4A4: pathway-derived functional interactions
Reactome functional interaction network. Organism: Homo sapiens.

COL4A4 acts on [activation] F12.
COL4A4 acts on [catalysis, same complex] FYN.
COL4A4 is acted on by [catalysis, same complex, shared input] PTK2, PTK2B.
COL4A4 is acted on by [catalysis] CRTAP, P3H1, PPIB.
COL4A4 is functionally linked, without direction, to [same complex, shared input] ACTB, ACTBL2, ACTG1, ACTN1, ACTN2, ACTN4, CAV1, CD47, COL4A1, COL4A2, COL4A3, COL4A5, COL4A6, DMBT1, FLNA, FLNB, IBSP, ITGA1, ITGA10, ITGA11, ITGA2, ITGA2B, ITGA3, ITGA4, ITGA5, ITGA6, ITGA7, ITGA8, ITGA9, ITGAD, ITGAE, ITGAL, ITGAM, ITGAV, ITGAX, ITGB1, ITGB2, ITGB3, ITGB4, ITGB5, ITGB6, ITGB7, ITGB8, ITGBL1, NCAM1, PDGFA, PDGFB, PDNP1, SERPINH1, VCL.
COL4A4 is functionally linked, without direction, to [same complex] FN1, LAMA1, LAMA2, LAMA3, LAMA4, LAMA5, LAMB1, LAMB2, LAMB3, LAMB4, LAMC1, LAMC2, LAMC3, NTN4.
COL4A4 is functionally linked, without direction, to [shared input] LIMS1, PARVA, PARVB.